Curated chemical-gene interactions, Comparative Toxicogenomics Database
Organism: Tachysurus fulvidraco

The compound results in decreased expression of mRNA:
- FASN, G6PD, PGD, PPARG, SREBF1 (PMID 23660017)

The compound results in decreased expression of protein:
- FASN, G6PD, PGD (PMID 23660017)

The compound affects the expression of protein:
- LPL (PMID 23660017)

Interactions in context:
- [[Copper results in increased abundance of the compound] which co-treated with T0901317] results in decreased expression of ACACA mRNA (PMID 30100477)
- [the compound results in increased abundance of Copper] which affects the expression of ACACA mRNA (PMID 30100477)
- [the compound results in increased abundance of Copper] which results in decreased expression of ACACA mRNA (PMID 30100477)
- dorsomorphin inhibits the reaction [[the compound results in increased abundance of Copper] which results in decreased expression of ACACA mRNA] (PMID 30100477)
- fatostatin promotes the reaction [[the compound results in increased abundance of Copper] which results in decreased expression of ACACA mRNA] (PMID 30100477)
- [the compound results in increased abundance of Copper] which affects the expression of APOAI mRNA (PMID 30100477)
- [[the compound results in increased abundance of Copper] which co-treated with fatostatin] results in increased expression of APOAI mRNA (PMID 30100477)
- [[the compound results in increased abundance of Copper] which co-treated with T0901317] results in increased expression of APOAI mRNA (PMID 30100477)
- [the compound results in increased abundance of Copper] which results in increased expression of APOAI mRNA (PMID 30100477)
- dorsomorphin inhibits the reaction [[the compound results in increased abundance of Copper] which results in increased expression of APOAI mRNA] (PMID 30100477)
- [the compound results in increased abundance of Copper] which affects the expression of APOBA mRNA (PMID 30100477)
- [[the compound results in increased abundance of Copper] which co-treated with dorsomorphin] results in increased expression of APOBA mRNA (PMID 30100477)
- [[the compound results in increased abundance of Copper] which co-treated with fatostatin] results in increased expression of APOBA mRNA (PMID 30100477)
- [the compound results in increased abundance of Copper] which results in increased expression of APOBA mRNA (PMID 30100477)
- T0901317 promotes the reaction [[the compound results in increased abundance of Copper] which results in increased expression of APOBA mRNA] (PMID 30100477)
- [the compound results in increased abundance of Copper] which affects the expression of CD36 mRNA (PMID 30100477)
- [[the compound results in increased abundance of Copper] which co-treated with fatostatin] results in decreased expression of CD36 mRNA (PMID 30100477)
- T0901317 promotes the reaction [[the compound results in increased abundance of Copper] which results in decreased expression of CD36 mRNA] (PMID 30100477)
- [the compound results in increased abundance of Copper] which affects the expression of FABP2 mRNA (PMID 30100477)
- [the compound results in increased abundance of Copper] which results in decreased expression of FABP2 mRNA (PMID 30100477)
- dorsomorphin inhibits the reaction [[the compound results in increased abundance of Copper] which results in decreased expression of FABP2 mRNA] (PMID 30100477)
- fatostatin promotes the reaction [[the compound results in increased abundance of Copper] which results in decreased expression of FABP2 mRNA] (PMID 30100477)
- T0901317 promotes the reaction [[the compound results in increased abundance of Copper] which results in decreased expression of FABP2 mRNA] (PMID 30100477)
- [the compound results in increased abundance of Copper] which affects the expression of FASN mRNA (PMID 30100477)
- [the compound results in increased abundance of Copper] which results in decreased activity of FASN protein (PMID 30100477)
- [the compound results in increased abundance of Copper] which results in decreased expression of FASN mRNA (PMID 30100477)
- dorsomorphin inhibits the reaction [[the compound results in increased abundance of Copper] which results in decreased expression of FASN mRNA] (PMID 30100477)
- fatostatin promotes the reaction [[the compound results in increased abundance of Copper] which results in decreased activity of FASN protein] (PMID 30100477)
- fatostatin promotes the reaction [[the compound results in increased abundance of Copper] which results in decreased expression of FASN mRNA] (PMID 30100477)
- T0901317 promotes the reaction [[the compound results in increased abundance of Copper] which results in decreased expression of FASN mRNA] (PMID 30100477)
- [the compound results in increased abundance of Copper] which affects the activity of G6PD protein (PMID 30100477)
- [the compound results in increased abundance of Copper] which affects the expression of G6PD mRNA (PMID 30100477)
- [[the compound results in increased abundance of Copper] which co-treated with fatostatin] results in decreased expression of G6PD mRNA (PMID 30100477)
- [[the compound results in increased abundance of Copper] which co-treated with T0901317] results in decreased expression of G6PD mRNA (PMID 30100477)
- [the compound results in increased abundance of Copper] which results in decreased activity of G6PD protein (PMID 30100477)
- [the compound results in increased abundance of Copper] which results in decreased expression of G6PD mRNA (PMID 30100477)
- dorsomorphin inhibits the reaction [[the compound results in increased abundance of Copper] which results in decreased expression of G6PD mRNA] (PMID 30100477)
- fatostatin promotes the reaction [[the compound results in increased abundance of Copper] which results in decreased activity of G6PD protein] (PMID 30100477)
- [the compound results in increased abundance of Copper] which affects the expression of LPL mRNA (PMID 30100477)
- [the compound results in increased abundance of Copper] which results in increased expression of LPL mRNA (PMID 30100477)
- dorsomorphin inhibits the reaction [[the compound results in increased abundance of Copper] which results in increased expression of LPL mRNA] (PMID 30100477)
- fatostatin promotes the reaction [[the compound results in increased abundance of Copper] which results in increased expression of LPL mRNA] (PMID 30100477)
- T0901317 promotes the reaction [[the compound results in increased abundance of Copper] which results in increased expression of LPL mRNA] (PMID 30100477)
- [the compound results in increased abundance of Copper] which affects the expression of MTTP mRNA (PMID 30100477)
- [the compound results in increased abundance of Copper] which results in increased expression of MTTP mRNA (PMID 30100477)
- dorsomorphin inhibits the reaction [[the compound results in increased abundance of Copper] which results in increased expression of MTTP mRNA] (PMID 30100477)
- fatostatin promotes the reaction [[the compound results in increased abundance of Copper] which results in increased expression of MTTP mRNA] (PMID 30100477)
- T0901317 promotes the reaction [[the compound results in increased abundance of Copper] which results in increased expression of MTTP mRNA] (PMID 30100477)
- [the compound results in increased abundance of Copper] which affects the expression of PGD mRNA (PMID 30100477)
- [[the compound results in increased abundance of Copper] which co-treated with fatostatin] results in decreased expression of PGD mRNA (PMID 30100477)
- [the compound results in increased abundance of Copper] which results in decreased expression of PGD mRNA (PMID 30100477)
- dorsomorphin inhibits the reaction [[the compound results in increased abundance of Copper] which results in decreased expression of PGD mRNA] (PMID 30100477)
- [the compound results in increased abundance of Copper] which affects the expression of PPARG mRNA (PMID 30100477)
- [the compound results in increased abundance of Copper] which results in decreased expression of PPARG mRNA (PMID 30100477)
- T0901317 promotes the reaction [[the compound results in increased abundance of Copper] which results in decreased expression of PPARG mRNA] (PMID 30100477)
- [the compound results in increased abundance of Copper] which affects the expression of PRKAA1 mRNA (PMID 30100477)
- [the compound results in increased abundance of Copper] which affects the expression of PRKAA2 mRNA (PMID 30100477)
- [the compound results in increased abundance of Copper] which results in increased expression of PRKAA2 mRNA (PMID 30100477)
- dorsomorphin inhibits the reaction [[the compound results in increased abundance of Copper] which results in increased expression of PRKAA2 mRNA] (PMID 30100477)
- [the compound results in increased abundance of Copper] which affects the expression of PRKAB1 mRNA (PMID 30100477)
- [the compound results in increased abundance of Copper] which results in increased expression of PRKAB1 mRNA (PMID 30100477)
- dorsomorphin inhibits the reaction [[the compound results in increased abundance of Copper] which results in increased expression of PRKAB1 mRNA] (PMID 30100477)
- [the compound results in increased abundance of Copper] which affects the expression of PRKAG1 mRNA (PMID 30100477)
- [[the compound results in increased abundance of Copper] which co-treated with dorsomorphin] results in decreased expression of PRKAG1 mRNA (PMID 30100477)
- [the compound results in increased abundance of Copper] which results in increased expression of PRKAG2 mRNA (PMID 30100477)
- dorsomorphin inhibits the reaction [[the compound results in increased abundance of Copper] which results in increased expression of PRKAG2 mRNA] (PMID 30100477)
- [the compound results in increased abundance of Copper] which affects the expression of SLC27A4 mRNA (PMID 30100477)
- [[the compound results in increased abundance of Copper] which co-treated with fatostatin] results in decreased expression of SLC27A4 mRNA (PMID 30100477)
- [[the compound results in increased abundance of Copper] which co-treated with T0901317] results in decreased expression of SLC27A4 mRNA (PMID 30100477)
- [the compound results in increased abundance of Copper] which results in decreased expression of SLC27A4 mRNA (PMID 30100477)
- [the compound results in increased abundance of Copper] which affects the expression of SREBF1 mRNA (PMID 30100477)
- [the compound results in increased abundance of Copper] which results in decreased expression of SREBF1 mRNA (PMID 30100477)
- fatostatin promotes the reaction [[the compound results in increased abundance of Copper] which results in decreased expression of SREBF1 mRNA] (PMID 30100477)

Effects on cell and tissue processes:
- [the compound results in increased abundance of Copper] which results in decreased ATP biosynthetic process, in Enterocytes, Cells, Cultured (PMID 30100477)
- dorsomorphin inhibits the reaction [[the compound results in increased abundance of Copper] which results in decreased ATP biosynthetic process], in Enterocytes, Cells, Cultured (PMID 30100477)
- the compound results in decreased cellular lipid metabolic process, in Liver (PMID 23660017)
- the compound results in decreased cellular lipid metabolic process, in Adipose Tissue (PMID 23660017)
- [the compound results in increased abundance of Copper] which results in decreased isocitrate dehydrogenase [NAD(P)+] activity, in Enterocytes, Cells, Cultured (PMID 30100477)
- dorsomorphin inhibits the reaction [[the compound results in increased abundance of Copper] which results in decreased isocitrate dehydrogenase [NAD(P)+] activity], in Enterocytes, Cells, Cultured (PMID 30100477)
- fatostatin promotes the reaction [[the compound results in increased abundance of Copper] which results in decreased isocitrate dehydrogenase [NAD(P)+] activity], in Enterocytes, Cells, Cultured (PMID 30100477)
- T0901317 promotes the reaction [[the compound results in increased abundance of Copper] which results in decreased isocitrate dehydrogenase [NAD(P)+] activity], in Enterocytes, Cells, Cultured (PMID 30100477)
- the compound results in decreased isocitrate metabolic process, in Liver (PMID 23660017)
- the compound results in decreased isocitrate metabolic process, in Adipose Tissue (PMID 23660017)
- [the compound results in increased abundance of Copper] which affects malic enzyme activity, in Intestines (PMID 30100477)
- [the compound results in increased abundance of Copper] which results in decreased malic enzyme activity, in Enterocytes, Cells, Cultured (PMID 30100477)
- dorsomorphin inhibits the reaction [[the compound results in increased abundance of Copper] which results in decreased malic enzyme activity], in Enterocytes, Cells, Cultured (PMID 30100477)
- fatostatin promotes the reaction [[the compound results in increased abundance of Copper] which results in decreased malic enzyme activity], in Enterocytes, Cells, Cultured (PMID 30100477)
- T0901317 promotes the reaction [[the compound results in increased abundance of Copper] which results in decreased malic enzyme activity], in Enterocytes, Cells, Cultured (PMID 30100477)
- the compound results in decreased NADPH regeneration, in Liver (PMID 23660017)
- the compound results in decreased NADPH regeneration, in Adipose Tissue (PMID 23660017)
- the compound results in decreased positive regulation of malate dehydrogenase (decarboxylating) (NADP+) activity, in Liver (PMID 23660017)
- the compound results in decreased positive regulation of malate dehydrogenase (decarboxylating) (NADP+) activity, in Adipose Tissue (PMID 23660017)
- [the compound results in increased abundance of Copper] which affects triglyceride biosynthetic process, in Intestines (PMID 30100477)
- [the compound results in increased abundance of Copper] which results in decreased triglyceride biosynthetic process, in Enterocytes, Cells, Cultured (PMID 30100477)
- dorsomorphin inhibits the reaction [[the compound results in increased abundance of Copper] which results in decreased triglyceride biosynthetic process], in Enterocytes, Cells, Cultured (PMID 30100477)
- fatostatin promotes the reaction [[the compound results in increased abundance of Copper] which results in decreased triglyceride biosynthetic process], in Enterocytes, Cells, Cultured (PMID 30100477)
- T 0070907 promotes the reaction [[the compound results in increased abundance of Copper] which results in decreased triglyceride biosynthetic process], in Enterocytes, Cells, Cultured (PMID 30100477)

Compound: Copper Sulfate (MeSH D019327)
